ONO-NT 012
organism not stated, Comparative Toxicogenomics Database, MeSH C095324

Interactions in context:
- ONO-NT 012 binds to and results in increased activity of PTGER3 protein (PMID 11595431)
